Pathway: UMP biosynthesis via salvage pathway
Organism: Staphylococcus aureus (strain MSSA476)

Class: Pyrimidine metabolism

Sub-pathway: UMP from uracil
Step 1 of 1: Uracil phosphoribosyltransferase, gene upp (SAS2015), UniProt Q6G7J8, EC 2.4.2.9
  UMP + diphosphate = 5-phospho-alpha-D-ribose 1-diphosphate + uracil [RHEA:13017]
  Cofactors: Mg(2+)
  Regulation: Allosterically activated by GTP.
  Evidence for the pathway: by sequence model

Sub-pathway: UMP from uridine
Step 1 of 1: Uridine kinase, gene udk (SAS1547), UniProt Q6G8V8, EC 2.7.1.48
  uridine + ATP = UMP + ADP + H(+) [RHEA:16825]
  cytidine + ATP = CMP + ADP + H(+) [RHEA:24674]
  Location: Cytoplasm
  Evidence for the pathway: by sequence model
